Reaction: O2 + Catechol <-> cis,cis-Muconate (SABIO-RK)

Candida albicans: catechol 1,2-dioxygenase (EC 1.13.11.1), HQD2 (P86029). Source: Purification and characterization of a catechol 1,2-dioxygenase from a phenol degrading Candida albicans TL3 (PMID 17089147).
  O2 + Catechol => cis,cis-Muconate; pH 8.3, 25 °C; Km(Catechol) 9.3e-06 M, concentration(Catechol) 0.0001 M, concentration(unknown compound) 0.000136 mg/ml, kcat 28 s^-1